EC 3.5.1.103: N-acetyl-1-D-myo-inositol-2-amino-2-deoxy-alpha-D-glucopyranoside deacetylase

Other names: 1D-myo-inositol 2-acetamido-2-deoxy-alpha-D-glucopyranoside deacetylase
Class: Hydrolases (EC 3.-.-.-) > Acting on carbon-nitrogen bonds, other than peptide bonds (EC 3.5.-.-) > In linear amides (EC 3.5.1.-)
Reaction catalysed:
- 1D-myo-inositol 2-acetamido-2-deoxy-alpha-D-glucopyranoside + H2O = 1D-myo-inositol 2-amino-2-deoxy-alpha-D-glucopyranoside + acetate
Rhea reactions: 1D-myo-inositol 2-acetamido-2-deoxy-alpha-D-glucopyranoside + H2O = 1D-myo-inositol 2-amino-2-deoxy-alpha-D-glucopyranoside + acetate (RHEA:26180)
Comments:
- This enzyme is considered the key enzyme and rate limiting step in the mycothiol biosynthesis pathway.
- In addition to acetylase activity, the enzyme possesses weak mycothiol conjugate amidase activity, and shares sequence similarity with mycothiol S-conjugate amidase.
- Formerly EC 3.1.1.n1.
Cofactors recorded on its proteins: Zn(2+) (66)

Swiss-Prot proteins (66 in 61 organisms):
- Acidothermus cellulolyticus (strain ATCC 43068 / DSM 8971 / 11B): mshB (A0LW30)
- Actinosynnema mirum (strain ATCC 29888 / DSM 43827 / JCM 3225 / NBRC 14064 / NCIMB 13271 / NRRL B-12336 / IMRU 3971 / 101): mshB (C6WKX3)
- Catenulispora acidiphila (strain DSM 44928 / JCM 14897 / NBRC 102108 / NRRL B-24433 / ID139908): mshB1 (C7Q0R3), mshB2 (C7Q4X5), mshB3 (C7QKE2)
- Corynebacterium diphtheriae (strain ATCC 700971 / NCTC 13129 / Biotype gravis): mshB (Q6NI09)
- Corynebacterium efficiens (strain DSM 44549 / YS-314 / AJ 12310 / JCM 11189 / NBRC 100395): mshB (Q8FQG1)
- Corynebacterium glutamicum (strain ATCC 13032 / DSM 20300 / JCM 1318 / BCRC 11384 / CCUG 27702 / LMG 3730 / NBRC 12168 / NCIMB 10025 / NRRL B-2784 / 534): mshB (Q8NRE9)
- Corynebacterium glutamicum (strain R): mshB (A4QD64)
- Corynebacterium jeikeium (strain K411): mshB (Q4JUD7)
- Corynebacterium kroppenstedtii (strain DSM 44385 / JCM 11950 / CIP 105744 / CCUG 35717): mshB (C4LHT4)
- Corynebacterium urealyticum (strain ATCC 43042 / DSM 7109): mshB (B1VFT1)
- Frankia alni (strain DSM 45986 / CECT 9034 / ACN14a): mshB1 (Q0RKY6), mshB2 (Q0RCR9)
- Frankia casuarinae (strain DSM 45818 / CECT 9043 / HFP020203 / CcI3): mshB1 (Q2J7C9), mshB2 (Q2J678)
- Geodermatophilus obscurus (strain ATCC 25078 / DSM 43160 / JCM 3152 / CCUG 61914 / KCC A-0152 / KCTC 9177 / NBRC 13315 / NRRL B-3577 / G-20): mshB (D2S9Y0)
- Gordonia bronchialis (strain ATCC 25592 / DSM 43247 / BCRC 13721 / JCM 3198 / KCTC 3076 / NBRC 16047 / NCTC 10667) (Rhodococcus bronchialis): mshB (D0LD40)
- Kineococcus radiotolerans (strain ATCC BAA-149 / DSM 14245 / SRS30216): mshB (A6W733)
- Kribbella flavida (strain DSM 17836 / JCM 10339 / NBRC 14399): mshB (D2PN56)
- Mycobacterium avium (strain 104): mshB (A0QCB7)
- Mycobacterium bovis (strain ATCC BAA-935 / AF2122/97): mshB (Q7U0H2)
- Mycobacterium bovis (strain BCG / Pasteur 1173P2): mshB (A1KHW1)
- Mycobacterium bovis (strain BCG / Tokyo 172 / ATCC 35737 / TMC 1019): mshB (C1AMG5)
- Mycobacterium leprae (strain Br4923): mshB (B8ZRQ3)
- Mycobacterium leprae (strain TN): mshB (Q9CBX4)
- Mycobacterium marinum (strain ATCC BAA-535 / M): mshB (B2HSB3)
- Mycobacterium sp. (strain JLS): mshB (A3Q4F8)
- Mycobacterium sp. (strain KMS): mshB (A1UKE3)
- Mycobacterium sp. (strain MCS): mshB (Q1B4P5)
- Mycobacterium tuberculosis (strain ATCC 25177 / H37Ra): mshB (A5U1L9)
- Mycobacterium tuberculosis (strain ATCC 25618 / H37Rv): mshB (P9WJN3)
- Mycobacterium tuberculosis (strain CDC 1551 / Oshkosh): mshB (P9WJN2)
- Mycobacterium tuberculosis (strain F11): mshB (A5WLJ9)
- Mycobacterium tuberculosis (strain KZN 1435 / MDR): mshB (C6DUY7)
- Mycobacterium ulcerans (strain Agy99): mshB (A0PMQ6)
- Mycobacteroides abscessus (strain ATCC 19977 / DSM 44196 / CCUG 20993 / CIP 104536 / JCM 13569 / NCTC 13031 / TMC 1543 / L948) (Mycobacterium abscessus): mshB (B1MLH7)
- Mycolicibacterium gilvum (strain PYR-GCK) (Mycobacterium gilvum (strain PYR-GCK)): mshB (A4T907)
- Mycolicibacterium paratuberculosis (strain ATCC BAA-968 / K-10) (Mycobacterium paratuberculosis): mshB (Q73WP7)
- Mycolicibacterium smegmatis (strain ATCC 700084 / mc(2)155) (Mycobacterium smegmatis): mshB (A0R2I7)
- Mycolicibacterium vanbaalenii (strain DSM 7251 / JCM 13017 / BCRC 16820 / KCTC 9966 / NRRL B-24157 / PYR-1) (Mycobacterium vanbaalenii): mshB (A1TDR0)
- Nakamurella multipartita (strain ATCC 700099 / DSM 44233 / CIP 104796 / JCM 9543 / NBRC 105858 / Y-104) (Microsphaera multipartita): mshB (C8XJN6)
- Nocardia farcinica (strain IFM 10152): mshB (Q5YQD2)
- Nocardioides sp. (strain ATCC BAA-499 / JS614): mshB (A1SFT8)
- Nocardiopsis dassonvillei (strain ATCC 23218 / DSM 43111 / CIP 107115 / JCM 7437 / KCTC 9190 / NBRC 14626 / NCTC 10488 / NRRL B-5397 / IMRU 509) (Actinomadura dassonvillei): mshB (D7B6L8)
- Parafrankia sp. (strain EAN1pec): mshB (A8L1A5)
- Rhodococcus erythropolis (strain PR4 / NBRC 100887): mshB (C1A2R3)
- Rhodococcus jostii (strain RHA1): mshB (Q0S424)
- Rhodococcus opacus (strain B4): mshB (C1AZH2)
- Saccharomonospora viridis (strain ATCC 15386 / DSM 43017 / JCM 3036 / CCUG 5913 / NBRC 12207 / NCIMB 9602 / P101) (Thermoactinomyces viridis): mshB (C7MY07)
- Saccharopolyspora erythraea (strain ATCC 11635 / DSM 40517 / JCM 4748 / NBRC 13426 / NCIMB 8594 / NRRL 2338): mshB1 (A4F8G5), mshB2 (A4F9Z0)
- Salinispora arenicola (strain CNS-205): mshB (A8M3H2)
- Salinispora tropica (strain ATCC BAA-916 / DSM 44818 / JCM 13857 / NBRC 105044 / CNB-440): mshB (A4XB95)
- Segniliparus rotundus (strain ATCC BAA-972 / CDC 1076 / CIP 108378 / DSM 44985 / JCM 13578): mshB (D6ZE32)
- Stackebrandtia nassauensis (strain DSM 44728 / CIP 108903 / NRRL B-16338 / NBRC 102104 / LLR-40K-21): mshB (D3PW16)
- Streptomyces avermitilis (strain ATCC 31267 / DSM 46492 / JCM 5070 / NBRC 14893 / NCIMB 12804 / NRRL 8165 / MA-4680): mshB (Q82IJ5)
- Streptomyces bingchenggensis (strain BCW-1): mshB (D7BQJ3)
- Streptomyces coelicolor (strain ATCC BAA-471 / A3(2) / M145): mshB (Q9F344)
- Streptomyces griseus subsp. griseus (strain JCM 4626 / CBS 651.72 / NBRC 13350 / KCC S-0626 / ISP 5235): mshB (B1W1K9)
- Streptomyces scabiei (strain 87.22): mshB (C9ZBY0)
- Streptosporangium roseum (strain ATCC 12428 / DSM 43021 / JCM 3005 / KCTC 9067 / NCIMB 10171 / NRRL 2505 / NI 9100): mshB (D2B0T1)
- Thermobifida fusca (strain YX): mshB (Q47SP3)
- Thermobispora bispora (strain ATCC 19993 / DSM 43833 / CBS 139.67 / JCM 10125 / KCTC 9307 / NBRC 14880 / R51): mshB (D6Y7M2)
- Thermomonospora curvata (strain ATCC 19995 / DSM 43183 / JCM 3096 / KCTC 9072 / NBRC 15933 / NCIMB 10081 / Henssen B9): mshB (D1A8M1)
- Tsukamurella paurometabola (strain ATCC 8368 / DSM 20162 / CCUG 35730 / CIP 100753 / JCM 10117 / KCTC 9821 / NBRC 16120 / NCIMB 702349 / NCTC 13040) (Corynebacterium paurometabolum): mshB (D5UVX0)
